MNXR195689: glutaryl-CoA:electron-transfer flavoprotein 2,3-oxidoreductase (decarboxylating)

Reaction: glutaryl-CoA + Electron-transferring flavoprotein = (2E)-butenoyl-CoA + CO2 + Reduced electron-transferring flavoprotein
Not balanced or not checked.
Compounds:
- glutaryl-CoA (MNXM1104451; chebi:57378), C26H37N7O19P3S, charge -5, SMILES CC(C)(COP(=O)([O-])OP(=O)([O-])OC[C@H]1O[C@@H](N2C=NC3=C2N=CN=C3N)[C@H](O)[C@@H]1OP(=O)([O-])[O-])[C@@H](O)C(=O)NCCC(=O)NCCSC(=O)CCCC(=O)[O-]
- Electron-transferring flavoprotein (MNXM2228; keggC:C04253)
- (2E)-butenoyl-CoA (MNXM1363936; chebi:57332), C25H36N7O17P3S, charge -4, SMILES C/C=C/C(=O)SCCNC(=O)CCNC(=O)[C@H](O)C(C)(C)COP(=O)([O-])OP(=O)([O-])OC[C@H]1O[C@@H](N2C=NC3=C2N=CN=C3N)[C@H](O)[C@@H]1OP(=O)([O-])[O-]
- CO2 (MNXM13; chebi:16526), CO2, charge 0, SMILES O=C=O
- Reduced electron-transferring flavoprotein (MNXM162270; keggC:C04570)
EC numbers: 1.3.8.6 (glutaryl-CoA dehydrogenase (ETF))

The same reaction in each source database:
- KEGG R02488 (glutaryl-CoA:electron-transfer flavoprotein 2,3-oxidoreductase (decarboxylating)): Glutaryl-CoA + Electron-transferring flavoprotein <=> Crotonoyl-CoA + Reduced electron-transferring flavoprotein + CO2
- ModelSEED rxn39343 (glutaryl-CoA:electron-transfer flavoprotein 2,3-oxidoreductase (decarboxylating)): Glutaryl-CoA + Electron-transferring flavoprotein = CO2 + Crotonyl-CoA + Reduced electron-transferring flavoprotein
